daglutril
Type: synthetic organic

Targets:
1. Endothelin-converting enzyme 1 [ECE1] (inhibitor, inhibition; human)
2. Neutral endopeptidase [MME] (inhibitor, inhibition; human)